Gene set: BREAKFIELD_PREDICTED_ATH-MIR159B
Species: Arabidopsis thaliana
Database: PlantGSEA
Description: Predicted targets of ath-miR159b according to Breakfield et al., Genome Research 2011.
Collection: other

Genes (13):
ACS8, AT2G34010, DUO1, MYB101, MYB104, MYB120, MYB33, MYB65, MYB81, MYB97, OPT1, PPDK, TPST
